Organism: Homo sapiens

Regulation collected from pathway and interaction resources:
1. ATM (Serine-protein kinase ATM) acts on [this gene product] [SPIKE; PMID 17525332]
2. BIRC6+RPS27A complex activates [this gene product] [SIGNOR; PMID 34199813]
3. BIRC6+UBA52 complex activates [this gene product] [SIGNOR; PMID 34199813]
4. BIRC6+UBB complex activates [this gene product] [SIGNOR; PMID 34199813]
5. BIRC6+UBC complex activates [this gene product] [SIGNOR; PMID 34199813]
6. MTOR (Serine/threonine-protein kinase mTOR) acts on [this gene product] [PhosphoSite, RLIMS-P; PMID 27244671]
7. RPS27A+UBE2A complex activates [this gene product] [SIGNOR; PMID 34199813]
8. RPS27A+UBE2B complex activates [this gene product] [SIGNOR; PMID 34199813]
9. RPS27A+UBE2C complex activates [this gene product] [SIGNOR; PMID 34199813]
10. RPS27A+UBE2D1 complex activates [this gene product] [SIGNOR; PMID 34199813]
11. RPS27A+UBE2D2 complex activates [this gene product] [SIGNOR; PMID 34199813]
12. RPS27A+UBE2D3 complex activates [this gene product] [SIGNOR; PMID 34199813]
13. RPS27A+UBE2D4 complex activates [this gene product] [SIGNOR; PMID 34199813]
14. RPS27A+UBE2E1 complex activates [this gene product] [SIGNOR; PMID 34199813]
15. RPS27A+UBE2E2 complex activates [this gene product] [SIGNOR; PMID 34199813]
16. RPS27A+UBE2E3 complex activates [this gene product] [SIGNOR; PMID 34199813]
17. RPS27A+UBE2G1 complex activates [this gene product] [SIGNOR; PMID 34199813]
18. RPS27A+UBE2G2 complex activates [this gene product] [SIGNOR; PMID 34199813]
19. RPS27A+UBE2H complex activates [this gene product] [SIGNOR; PMID 34199813]
20. RPS27A+UBE2I complex activates [this gene product] [SIGNOR; PMID 34199813]
21. RPS27A+UBE2J1 complex activates [this gene product] [SIGNOR; PMID 34199813]
22. RPS27A+UBE2J2 complex activates [this gene product] [SIGNOR; PMID 34199813]
23. RPS27A+UBE2K complex activates [this gene product] [SIGNOR; PMID 34199813]
24. RPS27A+UBE2L3 complex activates [this gene product] [SIGNOR; PMID 34199813]
25. RPS27A+UBE2L5 complex activates [this gene product] [SIGNOR; PMID 34199813]
26. RPS27A+UBE2L6 complex activates [this gene product] [SIGNOR; PMID 34199813]
27. RPS27A+UBE2M complex activates [this gene product] [SIGNOR; PMID 34199813]
28. RPS27A+UBE2N complex activates [this gene product] [SIGNOR; PMID 34199813]
29. RPS27A+UBE2NL complex activates [this gene product] [SIGNOR; PMID 34199813]
30. RPS27A+UBE2Q1 complex activates [this gene product] [SIGNOR; PMID 34199813]
31. RPS27A+UBE2Q2 complex activates [this gene product] [SIGNOR; PMID 34199813]
32. RPS27A+UBE2R2 complex activates [this gene product] [SIGNOR; PMID 34199813]
33. RPS27A+UBE2S complex activates [this gene product] [SIGNOR; PMID 34199813]
34. RPS27A+UBE2T complex activates [this gene product] [SIGNOR; PMID 34199813]
35. RPS27A+UBE2U complex activates [this gene product] [SIGNOR; PMID 34199813]
36. RPS27A+UBE2V1 complex activates [this gene product] [SIGNOR; PMID 34199813]
37. RPS27A+UBE2V2 complex activates [this gene product] [SIGNOR; PMID 34199813]
38. RPS27A+UBE2W complex activates [this gene product] [SIGNOR; PMID 34199813]
39. RPS27A+UBE2Z complex activates [this gene product] [SIGNOR; PMID 34199813]
40. UBA52+UBE2A complex activates [this gene product] [SIGNOR; PMID 34199813]
41. UBA52+UBE2B complex activates [this gene product] [SIGNOR; PMID 34199813]
42. UBA52+UBE2C complex activates [this gene product] [SIGNOR; PMID 34199813]
43. UBA52+UBE2D1 complex activates [this gene product] [SIGNOR; PMID 34199813]
44. UBA52+UBE2D2 complex activates [this gene product] [SIGNOR; PMID 34199813]
45. UBA52+UBE2D3 complex activates [this gene product] [SIGNOR; PMID 34199813]
46. UBA52+UBE2D4 complex activates [this gene product] [SIGNOR; PMID 34199813]
47. UBA52+UBE2E1 complex activates [this gene product] [SIGNOR; PMID 34199813]
48. UBA52+UBE2E2 complex activates [this gene product] [SIGNOR; PMID 34199813]
49. UBA52+UBE2E3 complex activates [this gene product] [SIGNOR; PMID 34199813]
50. UBA52+UBE2G1 complex activates [this gene product] [SIGNOR; PMID 34199813]
51. UBA52+UBE2G2 complex activates [this gene product] [SIGNOR; PMID 34199813]
52. UBA52+UBE2H complex activates [this gene product] [SIGNOR; PMID 34199813]
53. UBA52+UBE2I complex activates [this gene product] [SIGNOR; PMID 34199813]
54. UBA52+UBE2J1 complex activates [this gene product] [SIGNOR; PMID 34199813]
55. UBA52+UBE2J2 complex activates [this gene product] [SIGNOR; PMID 34199813]
56. UBA52+UBE2K complex activates [this gene product] [SIGNOR; PMID 34199813]
57. UBA52+UBE2L3 complex activates [this gene product] [SIGNOR; PMID 34199813]
58. UBA52+UBE2L5 complex activates [this gene product] [SIGNOR; PMID 34199813]
59. UBA52+UBE2L6 complex activates [this gene product] [SIGNOR; PMID 34199813]
60. UBA52+UBE2M complex activates [this gene product] [SIGNOR; PMID 34199813]
61. UBA52+UBE2N complex activates [this gene product] [SIGNOR; PMID 34199813]
62. UBA52+UBE2NL complex activates [this gene product] [SIGNOR; PMID 34199813]
63. UBA52+UBE2Q1 complex activates [this gene product] [SIGNOR; PMID 34199813]
64. UBA52+UBE2Q2 complex activates [this gene product] [SIGNOR; PMID 34199813]
65. UBA52+UBE2R2 complex activates [this gene product] [SIGNOR; PMID 34199813]
66. UBA52+UBE2S complex activates [this gene product] [SIGNOR; PMID 34199813]
67. UBA52+UBE2T complex activates [this gene product] [SIGNOR; PMID 34199813]
68. UBA52+UBE2U complex activates [this gene product] [SIGNOR; PMID 34199813]
69. UBA52+UBE2V1 complex activates [this gene product] [SIGNOR; PMID 34199813]
70. UBA52+UBE2V2 complex activates [this gene product] [SIGNOR; PMID 34199813]
71. UBA52+UBE2W complex activates [this gene product] [SIGNOR; PMID 34199813]
72. UBA52+UBE2Z complex activates [this gene product] [SIGNOR; PMID 34199813]
73. UBB+UBE2A complex activates [this gene product] [SIGNOR; PMID 34199813]
74. UBB+UBE2B complex activates [this gene product] [SIGNOR; PMID 34199813]
75. UBB+UBE2C complex activates [this gene product] [SIGNOR; PMID 34199813]
76. UBB+UBE2D1 complex activates [this gene product] [SIGNOR; PMID 34199813]
77. UBB+UBE2D2 complex activates [this gene product] [SIGNOR; PMID 34199813]
78. UBB+UBE2D3 complex activates [this gene product] [SIGNOR; PMID 34199813]
79. UBB+UBE2D4 complex activates [this gene product] [SIGNOR; PMID 34199813]
80. UBB+UBE2E1 complex activates [this gene product] [SIGNOR; PMID 34199813]
81. UBB+UBE2E2 complex activates [this gene product] [SIGNOR; PMID 34199813]
82. UBB+UBE2E3 complex activates [this gene product] [SIGNOR; PMID 34199813]
83. UBB+UBE2G1 complex activates [this gene product] [SIGNOR; PMID 34199813]
84. UBB+UBE2G2 complex activates [this gene product] [SIGNOR; PMID 34199813]
85. UBB+UBE2H complex activates [this gene product] [SIGNOR; PMID 34199813]
86. UBB+UBE2I complex activates [this gene product] [SIGNOR; PMID 34199813]
87. UBB+UBE2J1 complex activates [this gene product] [SIGNOR; PMID 34199813]
88. UBB+UBE2J2 complex activates [this gene product] [SIGNOR; PMID 34199813]
89. UBB+UBE2K complex activates [this gene product] [SIGNOR; PMID 34199813]
90. UBB+UBE2L3 complex activates [this gene product] [SIGNOR; PMID 34199813]
91. UBB+UBE2L5 complex activates [this gene product] [SIGNOR; PMID 34199813]
92. UBB+UBE2L6 complex activates [this gene product] [SIGNOR; PMID 34199813]
93. UBB+UBE2M complex activates [this gene product] [SIGNOR; PMID 34199813]
94. UBB+UBE2N complex activates [this gene product] [SIGNOR; PMID 34199813]
95. UBB+UBE2NL complex activates [this gene product] [SIGNOR; PMID 34199813]
96. UBB+UBE2Q1 complex activates [this gene product] [SIGNOR; PMID 34199813]
97. UBB+UBE2Q2 complex activates [this gene product] [SIGNOR; PMID 34199813]
98. UBB+UBE2R2 complex activates [this gene product] [SIGNOR; PMID 34199813]
99. UBB+UBE2S complex activates [this gene product] [SIGNOR; PMID 34199813]
100. UBB+UBE2T complex activates [this gene product] [SIGNOR; PMID 34199813]
101. UBB+UBE2U complex activates [this gene product] [SIGNOR; PMID 34199813]
102. UBB+UBE2V1 complex activates [this gene product] [SIGNOR; PMID 34199813]
103. UBB+UBE2V2 complex activates [this gene product] [SIGNOR; PMID 34199813]
104. UBB+UBE2W complex activates [this gene product] [SIGNOR; PMID 34199813]
105. UBB+UBE2Z complex activates [this gene product] [SIGNOR; PMID 34199813]
106. UBC+UBE2A complex activates [this gene product] [SIGNOR; PMID 34199813]
107. UBC+UBE2B complex activates [this gene product] [SIGNOR; PMID 34199813]
108. UBC+UBE2C complex activates [this gene product] [SIGNOR; PMID 34199813]
109. UBC+UBE2D1 complex activates [this gene product] [SIGNOR; PMID 34199813]
110. UBC+UBE2D2 complex activates [this gene product] [SIGNOR; PMID 34199813]
111. UBC+UBE2D3 complex activates [this gene product] [SIGNOR; PMID 34199813]
112. UBC+UBE2D4 complex activates [this gene product] [SIGNOR; PMID 34199813]
113. UBC+UBE2E1 complex activates [this gene product] [SIGNOR; PMID 34199813]
114. UBC+UBE2E2 complex activates [this gene product] [SIGNOR; PMID 34199813]
115. UBC+UBE2E3 complex activates [this gene product] [SIGNOR; PMID 34199813]
116. UBC+UBE2G1 complex activates [this gene product] [SIGNOR; PMID 34199813]
117. UBC+UBE2G2 complex activates [this gene product] [SIGNOR; PMID 34199813]
118. UBC+UBE2H complex activates [this gene product] [SIGNOR; PMID 34199813]
119. UBC+UBE2I complex activates [this gene product] [SIGNOR; PMID 34199813]
120. UBC+UBE2J1 complex activates [this gene product] [SIGNOR; PMID 34199813]
121. UBC+UBE2J2 complex activates [this gene product] [SIGNOR; PMID 34199813]
122. UBC+UBE2K complex activates [this gene product] [SIGNOR; PMID 34199813]
123. UBC+UBE2L3 complex activates [this gene product] [SIGNOR; PMID 34199813]
124. UBC+UBE2L5 complex activates [this gene product] [SIGNOR; PMID 34199813]
125. UBC+UBE2L6 complex activates [this gene product] [SIGNOR; PMID 34199813]
126. UBC+UBE2M complex activates [this gene product] [SIGNOR; PMID 34199813]
127. UBC+UBE2N complex activates [this gene product] [SIGNOR; PMID 34199813]
128. UBC+UBE2NL complex activates [this gene product] [SIGNOR; PMID 34199813]
129. UBC+UBE2Q1 complex activates [this gene product] [SIGNOR; PMID 34199813]
130. UBC+UBE2Q2 complex activates [this gene product] [SIGNOR; PMID 34199813]
131. UBC+UBE2R2 complex activates [this gene product] [SIGNOR; PMID 34199813]
132. UBC+UBE2S complex activates [this gene product] [SIGNOR; PMID 34199813]
133. UBC+UBE2T complex activates [this gene product] [SIGNOR; PMID 34199813]
134. UBC+UBE2U complex activates [this gene product] [SIGNOR; PMID 34199813]
135. UBC+UBE2V1 complex activates [this gene product] [SIGNOR; PMID 34199813]
136. UBC+UBE2V2 complex activates [this gene product] [SIGNOR; PMID 34199813]
137. UBC+UBE2W complex activates [this gene product] [SIGNOR; PMID 34199813]
138. UBC+UBE2Z complex activates [this gene product] [SIGNOR; PMID 34199813]
139. AR (Androgen receptor) regulates transcription of [this gene product] [HTRIdb; PMID 20610535]
140. FOXP3 (Forkhead box protein P3) regulates transcription of [this gene product] [HTRIdb; PMID 20554955]
141. TP63 (Tumor protein 63) induces transcription of [this gene product] [HTRI, HTRIdb, PAZAR, DoRothEA confidence D; PMID 17521434]
142. hsa-miR-105-3p targets the mRNA of [this gene product] [miRTarBase; PMID 33846814]
143. Phosphorylation at Ser145 by MTOR [PhosphoSite, RLIMS-P; PMID 27244671]
144. Binding partners, no direction known: UBE2N [HINT, Lit-BM-17; PMID 16215985, 18615712, 22797923, 32265276, 19690564, 27173435]

Intercellular roles and location: intracellular

Target: ZNRF2
Identifier: Q8NHG8
Protein name: E3 ubiquitin-protein ligase ZNRF2